Organism: Homo sapiens
Source: PanglaoDB, cell type

Members (57):
ADGRG1, ASPM, AURKB, BIRC5, CCL5, CCNB1, CD247, CD7, CENPA, CENPF, CLIC3, CST7, CTSW, FGFBP2, GNLY, GZMA, GZMB, H2AX, H2AZ1, HMGB2, HOPX, IFITM1, KLRD1, KLRF1, MKI67, NKG7, NUSAP1, PCNA, PRF1, PTGDS, S100B, SPON2, STMN1, TOP2A, TRDC, TRDD1, TRDJ1, TRDV1, TRDV2, TRDV3, TRGC1, TRGC2, TRGJ1, TRGV1, TRGV10, TRGV11, TRGV2, TRGV3, TRGV4, TRGV5
TRGV8, TRGV9, TROAP, TUBA1B, TUBB, TYMS, UBE2C

Category: Gamma delta T cells